glycogen degradation I (MetaCyc pathway; reactions matched in BKMS-react)

1. alpha-D-glucose 1-phosphate = D-glucose 6-phosphate
   enzyme: phosphoglucosamine mutase (EC 5.4.2.10) [Escherichia coli K-12 glmM; Bacillus subtilis subsp. subtilis str. 168 glmM]; phosphoglucomutase (alpha-D-glucose-1,6-bisphosphate-dependent) (EC 5.4.2.2) [Homo sapiens PGM1, PGM2; Mus musculus Pgm1, Pgm2; Saccharomyces cerevisiae S288C PGM1, PGM2; Escherichia coli K-12 pgm; Arabidopsis thaliana At1g23190, At1g70730, PGMP; Bacillus subtilis subsp. subtilis str. 168 pgcA]; phosphoacetylglucosamine mutase (EC 5.4.2.3) [Homo sapiens PGM3; Mus musculus Pgm3; Saccharomyces cerevisiae S288C PCM1; Arabidopsis thaliana DRT101]; phosphoglucomutase (glucose-cofactor) (EC 5.4.2.5); phosphomannomutase (EC 5.4.2.8) [Homo sapiens PMM1, PMM2; Mus musculus Pmm1, Pmm2; Saccharomyces cerevisiae S288C SEC53; Escherichia coli K-12 manB; Arabidopsis thaliana PMM]
   note: natural substrates
   ids: KEGG R08639; MetaCyc PHOSPHOGLUCMUT-RXN,RXN-16999; SABIO-RK 12817,7674; BRENDA BR18,BS1162
2. ATP + alpha-D-glucose = ADP + D-glucose 6-phosphate
   enzyme: glucokinase (EC 2.7.1.2) [Saccharomyces cerevisiae S288C EMI2, GLK1; Escherichia coli K-12 glk; Bacillus subtilis subsp. subtilis str. 168 glcK]; fructokinase (EC 2.7.1.4) [Escherichia coli K-12 mak; Arabidopsis thaliana At2g31390, At1g06030, At1g06020, At3g59480, At4g10260, At1g66430, At5g51830, At1g50390; Bacillus subtilis subsp. subtilis str. 168 gmuE]; allose kinase (EC 2.7.1.55) [Escherichia coli K-12 alsK]; N-acetylglucosamine kinase (EC 2.7.1.59) [Homo sapiens NAGK; Mus musculus Nagk; Saccharomyces cerevisiae S288C NGK1; Escherichia coli K-12 nagK]; N-acylmannosamine kinase (EC 2.7.1.60) [Homo sapiens GNE, NAGK; Mus musculus Gne, Nagk; Escherichia coli K-12 nanK]; glucose-6-phosphatase (EC 3.1.3.9) [Homo sapiens G6PC1, G6PC2, G6PC3; Mus musculus G6pc1, G6pc2, G6pc3]; hexokinase (EC 2.7.1.1) [Homo sapiens HKDC1, HK1, HK2, HK3, GCK; Mus musculus Hkdc1, Hk1, Hk2, Hk3, Gck; Saccharomyces cerevisiae S288C HXK1, HXK2; Arabidopsis thaliana HXK1, HXK2, HXK3, At3g20040, At1g47840, At4g37840]
   note: natural substrates
   ids: KEGG R00299; MetaCyc GLUCOKIN-RXN; SABIO-RK 6915,793,9175; BRENDA BR47759,BS452237
3. maltotriose + glucose 1-phosphate = maltotetraose + phosphate
   enzyme: glycogen phosphorylase (EC 2.4.1.1) [Homo sapiens PYGB, PYGL, PYGM; Mus musculus Pygb, Pygl, Pygm; Saccharomyces cerevisiae S288C GPH1; Escherichia coli K-12 glgP, malP; Arabidopsis thaliana PHS1, PHS2; Bacillus subtilis subsp. subtilis str. 168 glgP]
   note: natural substrates
   ids: MetaCyc RXN0-5182; SABIO-RK 11474; BRENDA BS321856,BS377142
4. maltotetraose + D-glucopyranose = maltotriose + maltose
   enzyme: 4-alpha-glucanotransferase (EC 2.4.1.25) [Homo sapiens AGL; Saccharomyces cerevisiae S288C GDB1; Escherichia coli K-12 malQ; Arabidopsis thaliana DPE1, DPE2]
   note: natural substrates
   ids: MetaCyc AMYLOMALT-RXN
5. glycogen + phosphate = alpha-limit dextrin + alpha-D-glucopyranose 1-phosphate
   enzyme: glycogen phosphorylase (EC 2.4.1.1) [Homo sapiens PYGB, PYGL, PYGM; Mus musculus Pygb, Pygl, Pygm; Saccharomyces cerevisiae S288C GPH1; Escherichia coli K-12 glgP, malP; Arabidopsis thaliana PHS1, PHS2; Bacillus subtilis subsp. subtilis str. 168 glgP]
   note: natural substrates
   ids: MetaCyc GLYCOPHOSPHORYL-RXN
6. maltotriose + H2O = maltose + D-glucose
   enzyme: glucan 1,6-alpha-glucosidase (EC 3.2.1.70); maltose-forming alpha-amylase (EC 3.2.1.B36); malto-alpha-amylase (reducing end) (EC 3.2.1.B8);  (EC 3.2.1); alpha-amylase (EC 3.2.1.1) [Homo sapiens AMY1A, AMY1B, AMY1C, AMY2B, AMY2A; Mus musculus Amy2a5, Amy1; Escherichia coli K-12 malS, amyA; Arabidopsis thaliana AMY1, AMY2, AMY3; Bacillus subtilis subsp. subtilis str. 168 amyE]; oligo-1,6-glucosidase (EC 3.2.1.10) [Homo sapiens SI; Mus musculus Sis; Saccharomyces cerevisiae S288C IMA2, IMA5, IMA3, IMA1, IMA4; Bacillus subtilis subsp. subtilis str. 168 malL, ycdG, yugT]; glucan 1,4-alpha-maltotriohydrolase (EC 3.2.1.116); glucan 1,4-alpha-maltohydrolase (EC 3.2.1.133); neopullulanase (EC 3.2.1.135); alpha-D-xyloside xylohydrolase (EC 3.2.1.177) [Escherichia coli K-12 yicI; Arabidopsis thaliana XYL1, XYL2]; beta-amylase (EC 3.2.1.2) [Arabidopsis thaliana BAM1, BAM2, BAM3, BAM5, BAM6, BAM7, BAM8]; alpha-glucosidase (EC 3.2.1.20) [Homo sapiens GANC, GAA, MGAM; Mus musculus Ganc, Gaa; Saccharomyces cerevisiae S288C MAL12, MAL32; Escherichia coli K-12 malZ]; glucan 1,4-alpha-glucosidase (EC 3.2.1.3) [Homo sapiens MGAM2; Saccharomyces cerevisiae S288C SGA1]; cyclomaltodextrinase (EC 3.2.1.54)
   note: Endohydrolysis of (1→4)-α-D-glucosidic linkages in polysaccharides containing three or more (1→4)-α-linked D-glucose units.  Acts on starch, glycogen and related polysaccharides and oligosaccharides in a random manner; reducing groups are liberated in the α-configuration. The term "α" relates to the initial anomeric configuration of the free sugar group released and not to the configuration of the linkage hydrolysed.; In this reaction |FRAME: Maltodextrins| is hydrolyzed to a mixture of |FRAME: MALTOSE| and |FRAME: ALPHA-GLUCOSE|.  Stoichiometric coefficients are undetermined.; natural substrates
   ids: MetaCyc 3.2.1.1-RXN,RXN-12188,RXN0-5183; SABIO-RK 10204,6585; BRENDA BS214435,BS361255,BS361273,BS372381,BS374650,BS380766,BS382260
7. alpha-limit dextrin + H2O = maltotetraose + debranched alpha-limit dextrin
   enzyme: limit dextrin alpha-1,6-maltotetraose-hydrolase (EC 3.2.1.196) [Escherichia coli K-12 glgX]
   note: natural substrates
   ids: MetaCyc RXN0-5146
8. debranched alpha-limit dextrin + phosphate = maltotriose + alpha-D-glucopyranose 1-phosphate
   enzyme: glycogen phosphorylase (EC 2.4.1.1) [Homo sapiens PYGB, PYGL, PYGM; Mus musculus Pygb, Pygl, Pygm; Saccharomyces cerevisiae S288C GPH1; Escherichia coli K-12 glgP, malP; Arabidopsis thaliana PHS1, PHS2; Bacillus subtilis subsp. subtilis str. 168 glgP]
   note: natural substrates
   ids: MetaCyc RXN-21092
Gene names in square brackets are Swiss-Prot proteins with that EC number.